A lipid-related gene of Saccharomyces cerevisiae S288c (LIPID MAPS Proteome Database).

Cofactor: Name=[2Fe-2S] cluster; Xref=ChEBI:CHEBI:49601; Evidence={ECO:0000250}; Note=Binds 1 [2Fe-2S] cluster. {ECO:0000250};
Cofactor: Name=[2Fe-2S] cluster; Xref=ChEBI:CHEBI:49601; Evidence= ; Note=Binds 1 [2Fe-2S] cluster. ;
Function: Required for Fe-S cluster incorporation into mitochondrial and cytosolic apoproteins. May be part of a novel electron transport chain
Function: Required for Fe-S cluster incorporation into mitochondrial and cytosolic apoproteins. May be part of a novel electron transport chain. {ECO:0000269 PubMed:10655482}.
Similarity: Belongs to the adrenodoxin/putidaredoxin family
Similarity: Belongs to the adrenodoxin/putidaredoxin family. {ECO:0000305}.
Similarity: Contains 1 2Fe-2S ferredoxin-type domain
Similarity: Contains 1 2Fe-2S ferredoxin-type domain. {ECO:0000255 PROSITE-ProRule:PRU00465}.
Subcellular Location: Mitochondrion matrix .
Subcellular Location: Mitochondrion matrix {ECO:0000269 PubMed:10375636, ECO:0000269 PubMed:10655482}.
BioCyc pathways: superpathway of ubiquinol-6 biosynthesis; ubiquinol-6 biosynthesis from 4-aminobenzoate
Reactome pathways: Electron transport from NADPH to Ferredoxin; Metabolism; Mitochondrial iron-sulfur cluster biogenesis
GO function: 2 iron, 2 sulfur cluster binding (IEA); electron carrier activity (NAS); metal ion binding (IEA)
GO process: heme a biosynthetic process (IMP); iron-sulfur cluster assembly (IDA); oxidation-reduction process (IEA); ubiquinone biosynthetic process (IMP)
GO component: mitochondrial matrix (IDA)
Domains: 2Fe-2S ferredoxin-type domain; Adrenodoxin; Adrenodoxin_Fe-S_BS; Beta-grasp domain

Name of this entry: YAH1, Yah1p (Saccharomyces cerevisiae S288c).